afrormosin conjugates interconversion

5 reactions in ModelSEED biochemistry, ordered through shared intermediates.

1. RXN-9438.c (rxn25568): H2O + afrormosin-7-O-glucoside-6''-O-malonate => H+ + Malonate + afrormosin-7-O-glucoside. dG'0 -6.1 +/- 0.6 kcal/mol (eQuilibrator)
2. RXN-9439.c (rxn25569): H2O + afrormosin-7-O-glucoside <=> H+ + beta-D-Glucose + Afrormosin
3. RXN-9437.c (rxn25566): Afrormosin + UDP-GLUCOSE <=> UDP + afrormosin-7-O-glucoside. EC 2.4.1.-
4. unnamed reaction (rxn42461): H2O + afrormosin-7-O-glucoside <=> D-Glucose + H+ + Afrormosin
5. RXN-9437.c.metaexp.CPD-12575 (rxn37420): UDP-glucose + Afrormosin <=> UDP + afrormosin-7-O-glucoside. EC 2.4.1.-

Classes: Interconversions; Isoflavonoid Biosynthesis; Activation/Inactivation/Interconversion; Flavonoid Biosynthesis; Phenylpropanoid Derivative Biosynthesis; Secondary Metabolite Biosynthesis